Relations of Homo sapiens SLC1A4 in HumanCyc, through Pathway Commons
These relations were computed from reaction records, so a cited paper may support only one of the underlying steps.

SLC1A4 catalyses a step that follows the step catalysed by ATP1A1 [PMID 8833915, 9159180, 10456317, 11824937, 14502423, 14530974]; ATP1A2 [PMID 8833915, 9159180, 10456317, 11824937, 14502423, 14530974]; ATP1A3 [PMID 8833915, 9159180, 10456317, 11824937, 14502423, 14530974]; ATP1A4 [PMID 8833915, 9159180, 10456317, 11824937, 14502423, 14530974]; ATP1B1 [PMID 8833915, 9159180, 10456317, 11824937, 14502423, 14530974]; ATP1B2 [PMID 8833915, 9159180, 10456317, 11824937, 14502423, 14530974]; ATP1B3 [PMID 8833915, 9159180, 10456317, 11824937, 14502423, 14530974]; FXYD2 [PMID 11824937]; NKAIN1 [PMID 11824937]; NKAIN2 [PMID 11824937]; NKAIN3 [PMID 11824937]; NKAIN4 [PMID 11824937]; SLC24A2 [PMID 9478004, 10484410, 10662833, 11294880, 11824937, 12379639 and 3 more]; SLC24A3 [PMID 9478004, 10484410, 10662833, 11294880, 11824937, 12379639 and 3 more]; SLC24A4 [PMID 11824937]; SLC24A5 [PMID 11824937]; SLC8A1 [PMID 11824937]; SLC8A2 [PMID 2484986, 11824937, 12406570, 14502423, 14530974].
SLC1A4 catalyses a step that precedes the step catalysed by AARS1 [PMID 11824937]; AARS2 [PMID 11824937]; AGXT [PMID 6783036, 11824937]; AGXT2 [PMID 11824937, 20018850]; ATP1A1 [PMID 8833915, 9159180, 10456317, 11824937, 14502423, 14530974]; ATP1A2 [PMID 8833915, 9159180, 10456317, 11824937, 14502423, 14530974]; ATP1A3 [PMID 8833915, 9159180, 10456317, 11824937, 14502423, 14530974]; ATP1A4 [PMID 8833915, 9159180, 10456317, 11824937, 14502423, 14530974]; ATP1B1 [PMID 8833915, 9159180, 10456317, 11824937, 14502423, 14530974]; ATP1B2 [PMID 8833915, 9159180, 10456317, 11824937, 14502423, 14530974]; ATP1B3 [PMID 8833915, 9159180, 10456317, 11824937, 14502423, 14530974]; CARS1; CARS2; CBS [PMID 681363, 19531479]; CDO1 [PMID 14514920, 14530974, 17135237]; CISD1 [PMID 36194135]; CTH [PMID 19261609, 23600844]; FXYD2 [PMID 11824937]; GCLC [PMID 9675072, 11824937, 14502423, 14530974]; GCLM [PMID 9675072, 11824937, 14502423, 14530974]; GOT1 [PMID 2225456, 3346220, 6930651, 7113743, 11824937, 14502423 and 2 more]; GPT [PMID 1931970, 11824937, 11863375, 14502423, 14530974]; GPT2 [PMID 11824937, 11863375, 14502423, 14530974]; MOCOS; NFS1 [PMID 18650437].
SLC1A4 catalyses a step that precedes the step catalysed by NKAIN1 [PMID 11824937]; NKAIN2 [PMID 11824937]; NKAIN3 [PMID 11824937]; NKAIN4 [PMID 11824937]; PPCS [PMID 11923312, 14530974]; PTDSS1 [PMID 14530974, 19014349]; PTDSS2 [PMID 14530974, 19014349]; SARS1; SARS2; SDS [PMID 2674117, 12361482, 14530974, 18342636]; SDSL [PMID 18342636]; SHMT1 [PMID 8505317, 8611185, 9038835, 14530974]; SHMT2 [PMID 8999870]; SLC24A2 [PMID 9478004, 10484410, 10662833, 11294880, 11824937, 12379639 and 3 more]; SLC24A3 [PMID 9478004, 10484410, 10662833, 11294880, 11824937, 12379639 and 3 more]; SLC24A4 [PMID 11824937]; SLC24A5 [PMID 11824937]; SLC8A1 [PMID 11824937]; SLC8A2 [PMID 2484986, 11824937, 12406570, 14502423, 14530974]; SPTLC1 [PMID 9363775, 14530974]; SPTLC2 [PMID 9363775, 14530974]; SPTLC3 [PMID 9363775]; SPTSSA [PMID 9363775]; SRR [PMID 11054547]; TARS1.
SLC1A4 catalyses a step that precedes the step catalysed by TARS2; TARS3.
SLC1A4 controls transport of the chemical L-alanine zwitterion [PMID 8101838, 8340364, 8910405, 11824937]; L-cysteine zwitterion [PMID 8101838, 8340364, 8910405]; L-serine zwitterion [PMID 8101838, 8340364, 8910405]; L-threonine zwitterion [PMID 8101838, 8340364, 8910405]; sodium(1+) [PMID 8101838, 8340364, 8910405, 11824937].